MNXR144446: phosphoglycerate kinase

Reaction: Glyceric acid 1,3-biphosphate (MNXM1364465) + dCDP (MNXM411) = 4 H(+) (MNXM1) + dCTP (MNXM360) + (2R)-3-phosphoglycerate (MNXM727604)
Mass and charge balanced.
EC numbers: 2.7.2.3 (phosphoglycerate kinase)

The same reaction in each source database:
- SABIO-RK 7158: Glycerate 3-phosphate + dCTP = Glycerate 1,3-bisphosphate + dCDP
